Organism: Homo sapiens
Source: OmniPath curated transcription factor targets

Targets, with the resources that list them (1):
- TBX21 (T-box transcription factor 21): CollecTRI, GOA, SIGNOR; PMID 25352127

Transcription factor: TOX2 (TOX high mobility group box family member 2)
